UDP-N-acetylmuramate--L-alanine ligase (murC, PA4411)

Organism: Pseudomonas aeruginosa PAO1
Location: Cytoplasm (Probable)
General function: Involved in ATP binding
Specific function: Cell wall formation